MNXR204576: reaction in the MetaNetX namespace

Reaction: caffeic acid [side 1] = caffeic acid [side 2]
Mass and charge balanced. Transport between compartments.

The same reaction in each source database:
- VMH DHCINNMtex: 2,3-dihydroxicinnamic acid [extracellular] => 2,3-dihydroxicinnamic acid [periplasm]
